Pyrimidines
Equus caballus, Comparative Toxicogenomics Database, MeSH D011743

Pyrimidines results in decreased activity of protein:
- BCHE (PMID 18585370)
